Target: WNK lysine deficient protein kinase 2
Class: enzyme
Family: Wnk family
Genes: human WNK2; mouse Wnk2; rat Wnk2

Ligands:
- compound 25 [PMID: 17935989] (inhibitor, inhibition; pKi 5.8; human; PMID 17935989)